Mitochondrial Ribosomes in Cancer
Mitochondrial Ribosomes in Cancer. Hyun-Jung Kim, et al. Semin Cancer Biol. ;47:67-81. PMC5662495, Figure 2

The schematic portraits the components and major events of the extrinsic and mitochondrial apoptotic pathways. The extrinsic pathway or the death receptor pathway is activated by the binding of death receptors to their ligands such as FASL (FAS ligand), TNFa, (tumor necrosis factor) or TRAIL (TNF-related apoptosis-inducing ligand). This promotes the recruitment of adaptor proteins such as FAS-associated death domain protein (FADD) that bind to death effector domain containing caspase −8 or −10. Formation of this complex results in dimerization and activation of caspase −8 that can induce two different pathways to apoptosis; the first one is the direct cleavage and activation of executioner caspases −3, −6 or −7. The other one is the cleavage and activation of the BH3-interacting domain death agonist (BID), the truncated product of which is tBID. tBID leads to the interaction of BCL-2-associated X protein (BAX) and BCL-2 antagonist or killer (BAK) and induction mitochondrial outer membrane permeability (MOMP), thereby generating a crosstalk between the extrinsic and intrinsic apoptotic pathways.The intrinsic or mitochondrial pathway is initiated by different apoptotic stimuli or environmental stresses such as DNA damage, ROS, endoplasmic reticulum (ER) stress, irradiation, which activate B-cell lymphoma 2 (BCL-2) homology 3 (BH3)-only proteins leading to translocation of BAX and BAK to mitochondria and induction of MOMP. Anti-apoptotic BCL-2 proteins prevent MOMP by binding to BH3-only proteins, tBID and activated BAX or BAK. MOMP induces the release of cytochrome c from the mitochondrial intermembrane space (IMS) to the cytosol that promotes caspase activation and apoptosis. Cytochrome c binds to the apoptotic protease-activating factor 1 (APAF1) and promotes the formation of the apoptosome that subsequently recruits and activates the initiator caspase, caspase 9. Caspase 9 further cleaves and activates executioner caspases −3, −6 or −7 leading to apoptotic cell death. Other proapoptotic proteins that are released following MOMP are second mitochondria-derived activator of caspase (SMAC; also known as DIABLO) and OMI (also known as HTRA2) that interacts with the X-linked inhibitor of apoptosis protein (XIAP) to prevent its inhibitory function on caspase −9 and −3.mS29 (death-associated protein 3, DAP3) is depicted in the figure as an example of one of the three mitoribosomal subunits involved in apoptosis. mS29/DAP3 is predicted to regulate mitochondrial translation and apoptosis in various ways. mS29/DAP3 mediate contact with intersubunit bridges thereby assisting in monosomes formation and mito translation. mS29/DAP3 is also involved in mitochondrial dynamics by regulating the phosphorylation of DRP1 (dynamin-related GTPase involved in mitochondrial fission). In addition, mS29/DAP3 can initiate the extrinsic apoptotic pathway through its interactions with ligands of death receptors such as FASL, TRAIL and TNFα. mS29/DAP3 also co-localizes with FADD and participates in the formation of Death-Inducing Signaling Complex (DISC), which exists in the cell in an inactive form by the action of protein kinase B (AKT/PKB). DAP3 also interacts with FADD through the involvement of interferon-β promoter stimulator 1 (IPS1), which is a caspase activation and recruitment domain (CARD) bearing protein, present in the mitochondrial outer membrane. This complex further recruits procaspase-8, thereby triggering further downstream cleavage and activation of caspase resulting in cell death. mS29/DAP3 induces mitochondria-mediated apoptosis through the activation of p38 MAPK and the JNK signaling pathway.Two other pro-apoptotic mitoribosome LSU proteins, mL41/BMRP that interacts with 16S rRNA and associates with mL65/PDCD9, have been also being depicted in the schematic. However, their pro-apoptotic mechanism/s of action remain to be unveiled.

Possible Homo sapiens genes, matched automatically to the figure's text: TNF, FADD, BID, BAX, XIAP
